Possible Homo sapiens genes, matched automatically to the figure's text: ADCY3, PDLIM2, ADCY1, XPO1, ADCY8, ADCY7, ADCY2, ADCY4, STAMBPL1, ADCY6, ADCY10, CNTN2, ADCY9, ADCY5

Caption: HTLV-1 Tax subcellular localization. HTLV-1 Tax undergoes extensive post-translational modifications that regulate Tax trafficking through the cytoplasm and nucleus, binding partners, and consequently its function. The figure shows Tax translocation from nucleus to cytoplasm through a sumoylation/ubiquitination cycle. Cytoplasmic ubiquitinated Tax activates several signal transduction pathways and can be found in association with the endoplasmic reticulum (ER), Golgi apparatus, and microtubule organizing center (MTOC). Additionally, cytoplasmic Tax can be secreted by extracellular shuttling. De-ubiquitinated Tax migrates to the nucleus where it is sumoylated and acetylated, resulting in assembly to nuclear bodies. Nuclear Tax can be involved in a number of processes, including interactions with nuclear proteins, incorporation into nuclear bodies as foci for high transcriptional activity, being targeted for proteasomal degradation, as well as actively being translocated into the cytoplasm via CRM1 pathway or other pathways that need yet to be defined (STAMBPL1). Lysine 48 and 63 ubiquitin branching is denoted as Ub-K48 and Ub-K63 respectively, while monoubiquitination at lysines 280 or 284 is indicated as K284/K280-Ub.
Paper: HTLV Tax: A Fascinating Multifunctional Co-Regulator of Viral and Cellular Pathways. Robert Currer, et al. Front Microbiol. 2012;3:406. PMC3510432, F3
Pathway figure: HTLV-1 Tax subcellular localization
